Curated chemical-gene interactions, Comparative Toxicogenomics Database
Organism: Homo sapiens

The compound results in increased activity of protein:
- AR, PGR (PMID 25198161)

Interactions in context:
- [[the compound results in increased abundance of 2-ethyl-5-carboxypentyl phthalate] which results in increased methylation of ADAM33 intron] which results in increased expression of ADAM33 mRNA (PMID 30226539, 30226539)
- [[the compound results in increased abundance of mono(2-ethyl-5-hydroxyhexyl) phthalate] which results in increased methylation of ADAM33 intron] which results in increased expression of ADAM33 mRNA (PMID 30226539, 30226539)
- [[the compound results in increased abundance of mono(2-ethyl-5-oxohexyl)phthalate] which results in increased methylation of ADAM33 intron] which results in increased expression of ADAM33 mRNA (PMID 30226539, 30226539)
- [CACUL1 gene SNP affects the susceptibility to [the compound results in increased abundance of Triclosan]] which affects the abundance of 8-Hydroxy-2'-Deoxyguanosine (PMID 34619205)
- [Cosmetics results in increased abundance of the compound] which results in increased expression of GOT1 protein (PMID 34715266)
- [the compound results in increased abundance of bisphenol A] which results in increased secretion of IGES protein (PMID 32909835)
- [the compound results in increased abundance of bisphenol A] which results in increased secretion of IGHE protein (PMID 32909835)
- [the compound results in increased abundance of mono-(2-ethylhexyl)phthalate] which affects the methylation of LOXL3 gene (PMID 32916427)
- [the compound results in increased abundance of mono-(2-ethylhexyl)phthalate] which affects the methylation of MIR1246 gene (PMID 32916427)
- [the compound results in increased abundance of mono(2-ethyl-5-hydroxyhexyl) phthalate] which affects the methylation of PTPRJ 5' UTR (PMID 32916427)
- [the compound results in increased abundance of mono-(2-ethylhexyl)phthalate] which affects the methylation of PYY 5' UTR (PMID 32916427)
- [SNX25 gene SNP affects the susceptibility to [the compound results in increased abundance of Triclosan]] which affects the abundance of 8-Hydroxy-2'-Deoxyguanosine (PMID 34619205)
- UGT2B15 gene SNP affects the metabolism of and affects the susceptibility to [the compound results in increased abundance of ethyl-p-hydroxybenzoate] (PMID 33113465)
- UGT2B15 gene SNP affects the metabolism of and affects the susceptibility to [the compound results in increased abundance of methylparaben] (PMID 33113465)

Effects on cell and tissue processes:
- the compound results in increased androgen receptor signaling pathway, in Cell Line (PMID 25198161)
- [[the compound results in increased abundance of 2,2',4,4',5-brominated diphenyl ether] which affects cholesterol homeostasis] which results in increased abundance of Cholesterol, in Blood (PMID 34425642)
- [[the compound results in increased abundance of 2,2',4,4'-tetrabromodiphenyl ether] which affects cholesterol homeostasis] which results in increased abundance of Cholesterol, in Blood (PMID 34425642)
- [[the compound results in increased abundance of mono-benzyl phthalate] which affects cholesterol homeostasis] which results in decreased abundance of Cholesterol, in Blood (PMID 34425642)
- [[the compound results in increased abundance of monobutyl phthalate] which affects cholesterol homeostasis] which results in decreased abundance of Cholesterol, in Blood (PMID 34425642)
- [[the compound results in increased abundance of tribromodiphenyl ether 28] which affects cholesterol homeostasis] which results in increased abundance of Cholesterol, in Blood (PMID 34425642)
- the compound affects developmental growth (PMID 25014249)
- [[the compound results in increased abundance of tribromodiphenyl ether 28] which affects glucose homeostasis] which results in increased abundance of Blood Glucose, in Blood (PMID 34425642)
- the compound affects head development (PMID 25014249)
- [[the compound results in increased abundance of mono-(2-ethylhexyl)phthalate] which affects the methylation of LOXL3 gene] which affects hemoglobin metabolic process, in Blood (PMID 32916427)
- [[the compound results in increased abundance of bisphenol A] which results in increased IgE immunoglobulin complex, circulating] which results in increased secretion of IGES protein, in Serum (PMID 32909835)
- [[the compound results in increased abundance of bisphenol A] which results in increased IgE immunoglobulin complex, circulating] which results in increased secretion of IGHE protein, in Serum (PMID 32909835)
- the compound results in increased progesterone receptor signaling pathway, in Cell Line (PMID 25198161)
- [[the compound results in increased abundance of mono-(2-ethylhexyl)phthalate] which affects the methylation of MIR1246 gene] which affects regulation of blood pressure, in Blood (PMID 32916427)
- [[the compound results in increased abundance of bisphenol A] which affects response to oxidative stress] which affects the abundance of 8-epi-prostaglandin F2alpha, in Urine (PMID 34619205)
- [[the compound results in increased abundance of bisphenol A] which affects response to oxidative stress] which affects the abundance of 8-Hydroxy-2'-Deoxyguanosine, in Urine (PMID 34619205)
- [[the compound results in increased abundance of bisphenol F] which affects response to oxidative stress] which affects the abundance of 8-epi-prostaglandin F2alpha, in Urine (PMID 34619205)
- [[the compound results in increased abundance of bisphenol F] which affects response to oxidative stress] which affects the abundance of 8-Hydroxy-2'-Deoxyguanosine, in Urine (PMID 34619205)
- [[the compound results in increased abundance of Triclosan] which affects response to oxidative stress] which affects the abundance of 8-epi-prostaglandin F2alpha, in Urine (PMID 34619205)
- [[the compound results in increased abundance of Triclosan] which affects response to oxidative stress] which affects the abundance of 8-Hydroxy-2'-Deoxyguanosine, in Urine (PMID 34619205)
- [[the compound results in increased abundance of mono-(2-ethylhexyl)phthalate] which affects the methylation of PYY 5' UTR] which affects triglyceride metabolic process, in Blood (PMID 32916427)

Compound: Endocrine Disruptors (MeSH D052244)
